Reaction: beta-D-galacturonate + (1,4-alpha-D-Galacturonosyl)n-1 = (1,4-alpha-D-Galacturonosyl)n + H2O
Not balanced or not checked.
Compounds:
- beta-D-galacturonate (MNXM1106181; chebi:85312), C6H9O7, charge -1, SMILES O=C([O-])[C@H]1O[C@@H](O)[C@H](O)[C@@H](O)[C@H]1O
- (1,4-alpha-D-Galacturonosyl)n-1 (MNXM165260; sabiorkM:26577)
- (1,4-alpha-D-Galacturonosyl)n (MNXM726531; sabiorkM:6939), C6H8O7*2, charge 0, SMILES [*]OC1OC(C(=O)O)C(O[*])C(O)C1O
- H2O (WATER; mnx:WATER), H2O, charge 0, SMILES [H]O[H]

The same reaction in each source database:
- SABIO-RK: H2O + (1,4-alpha-D-Galacturonosyl)n = D-Galacturonate + (1,4-alpha-D-Galacturonosyl)n-1

Names: endo-polygalacturonase
EC numbers: 3.2.1.15 (endo-polygalacturonase)
Source identifiers: SABIO-RK 11457
MetaNetX MNXR130513
